Reaction: 1,2-Diacyl-sn-glycerol(16:1(9Z)/20:4(5Z,8Z,11Z,14Z)) + Phosphatidylcholine(16:0/16:0) = 1-16:0-2-lysophosphatidylcholine + Triacylglycerol (16:1(9Z)/20:4(5Z,8Z,11Z,14Z)/16:0)
Not balanced or not checked.
Compounds:
- 1,2-Diacyl-sn-glycerol(16:1(9Z)/20:4(5Z,8Z,11Z,14Z)) (MNXM1091528; biggM:12dgr1619Z204n6)
- Phosphatidylcholine(16:0/16:0) (MNXM1093717; biggM:pc160)
- 1-16:0-2-lysophosphatidylcholine (MNXM1091649; biggM:1agpc160)
- Triacylglycerol (16:1(9Z)/20:4(5Z,8Z,11Z,14Z)/16:0) (MNXM1094199; biggM:tag1619Z204n6160)

The same reaction in each source database:
- BiGG: 1-16:0-2-lysophosphatidylcholine + Triacylglycerol (16:1(9Z)/20:4(5Z,8Z,11Z,14Z)/16:0) = Phosphatidylcholine(16:0/16:0) + 1,2-Diacyl-sn-glycerol(16:1(9Z)/20:4(5Z,8Z,11Z,14Z))

Names: Phospholipid: diacylglycerol acyltransferase (16:1(9Z)/20:4(5Z,8Z,11Z,14Z)/16:0)

Source identifiers: BiGG PLDAGAT_HDE_ARA_PALM_PC_2_c
MetaNetX MNXR161213
